Ankrah2021 - Genome scale metabolic model of Drosophila gut microbe Lactobacillus plantarum (BioModels MODEL2002040006): Galactose metabolism
Organism: Lactiplantibacillus plantarum
8 reactions and 13 genes.

reaction | equation | compartment | EC | gene rule | PMID
GALK2: Galactokinase | alpha-D galactose + ATP -> ADP + alpha-D-Galactose 1-phosphate + H+ | cytoplasm | 2.7.1.6 | LpDm1_1056 | -
GALT: Galactose 1 phosphate uridylyltransferase | alpha-D-Galactose 1-phosphate + H+ + UTP <-> Diphosphate + UDPgalactose | cytoplasm | 2.7.7.10 | LpDm1_1058 or LpDm1_2727 | -
UDPG4E: UDPglucose 4-epimerase | UDP glucose <-> UDPgalactose | cytoplasm | 5.1.3.2 | LpDm1_0811 or LpDm1_1783 or LpDm1_0374 or LpDm1_1057 | -
UDPGALM: UDPgalactopyranose mutase | UDPgalactose -> UDP-D-galacto-1,4-furanose | cytoplasm | 5.4.99.9 | LpDm1_1798 | -
GALS3: A-galactosidase (melibiose) | H2O + Melibiose -> D-Galactose + D-Glucose | cytoplasm | 3.2.1.22 | LpDm1_1053 | -
GALSZ | H2O + Lactose -> D-Galactose + D-Glucose | cytoplasm | 3.2.1.23 | LpDm1_1068 or LpDm1_1054 or LpDm1_1055 | -
RAFGH: Raffinose galactohydrolase | H2O + Raffinose -> D-Galactose + Sucrose | cytoplasm | 3.2.1.22 | LpDm1_1053 | -
GALUi: UTP-glucose-1-phosphate uridylyltransferase (irreversible) | D-Glucose 1-phosphate + H+ + UTP -> Diphosphate + UDP glucose | cytoplasm | 2.7.7.9 | LpDm1_1237 | -

Genes: LpDm1_1056, LpDm1_1053, LpDm1_1068, LpDm1_1054, LpDm1_1055, LpDm1_1058, LpDm1_2727, LpDm1_1237, LpDm1_0811, LpDm1_1783, LpDm1_0374, LpDm1_1057, LpDm1_1798